One subsystem of iECW_1372, a genome-scale metabolic model of Escherichia coli W: 26 reactions and 23 genes.

1. Phosphoribosylaminoimidazole carboxylase (mutase rxn), EC 5.4.99.18
   5-amino-1-(5-phospho-D-ribosyl)imidazole-4-carboxylate <=> 5-phosphoribosyl-5-carboxyaminoimidazole  (cytosol)
   Genes: purE

2. Aspartate carbamoyltransferase, EC 2.1.3.2
   L-Aspartate + Carbamoyl phosphate => N-Carbamoyl-L-aspartate + H+ + Phosphate  (cytosol)
   Genes: (pyrI and pyrB) or pyrB

3. Dihydroorotase, EC 3.5.2.3
   (S)-Dihydroorotate + H2O <=> N-Carbamoyl-L-aspartate + H+  (cytosol)
   Genes: pyrC

4. CTP synthase (glutamine), EC 6.3.4.2
   ATP + L-Glutamine + H2O + UTP => ADP + CTP + L-Glutamate + 2 H+ + Phosphate  (cytosol)
   Genes: pyrG

5. Dihydoorotic acid dehydrogenase (quinone8)
   (S)-Dihydroorotate + Ubiquinone-8 => Orotate + Ubiquinol-8  (cytosol)
   Genes: pyrD

6. Orotate phosphoribosyltransferase, EC 2.4.2.10
   Orotidine 5'-phosphate + Diphosphate <=> Orotate + 5-Phospho-alpha-D-ribose 1-diphosphate  (cytosol)
   Genes: pyrE

7. Glutamine phosphoribosyldiphosphate amidotransferase, EC 2.4.2.14
   L-Glutamine + H2O + 5-Phospho-alpha-D-ribose 1-diphosphate => L-Glutamate + Diphosphate + 5-Phospho-beta-D-ribosylamine  (cytosol)
   Genes: purF

8. Phosphoribosylglycinamide synthase, EC 6.3.4.13
   ATP + Glycine + 5-Phospho-beta-D-ribosylamine <=> ADP + N1-(5-Phospho-D-ribosyl)glycinamide + H+ + Phosphate  (cytosol)
   Genes: purD

9. Phosphoribosylglycinamide formyltransferase, EC 2.1.2.2
   10-Formyltetrahydrofolate + N1-(5-Phospho-D-ribosyl)glycinamide <=> N2-Formyl-N1-(5-phospho-D-ribosyl)glycinamide + H+ + 5,6,7,8-Tetrahydrofolate  (cytosol)
   Genes: purN

10. Phosphoribosylformylglycinamidine synthase, EC 6.3.5.3
   ATP + N2-Formyl-N1-(5-phospho-D-ribosyl)glycinamide + L-Glutamine + H2O => ADP + 2-(Formamido)-N1-(5-phospho-D-ribosyl)acetamidine + L-Glutamate + H+ + Phosphate  (cytosol)
   Genes: purL

11. Phosphoribosylaminoimidazole synthase, EC 6.3.3.1
   ATP + 2-(Formamido)-N1-(5-phospho-D-ribosyl)acetamidine => ADP + 5-amino-1-(5-phospho-D-ribosyl)imidazole + 2 H+ + Phosphate  (cytosol)
   Genes: purM

12. Phosphoribosylaminoimidazole carboxylase, EC 6.3.4.18
   5-amino-1-(5-phospho-D-ribosyl)imidazole + ATP + Bicarbonate => 5-phosphoribosyl-5-carboxyaminoimidazole + ADP + H+ + Phosphate  (cytosol)
   Genes: purK

13. Phosphoribosylaminoimidazolecarboxamide formyltransferase, EC 2.1.2.3
   10-Formyltetrahydrofolate + 5-Amino-1-(5-Phospho-D-ribosyl)imidazole-4-carboxamide <=> 5-Formamido-1-(5-phospho-D-ribosyl)imidazole-4-carboxamide + 5,6,7,8-Tetrahydrofolate  (cytosol)
   Genes: purH

14. IMP cyclohydrolase, EC 2.1.2.3, 3.5.4.10
   H2O + IMP <=> 5-Formamido-1-(5-phospho-D-ribosyl)imidazole-4-carboxamide  (cytosol)
   Genes: purH

15. GAR transformylase-T, EC 2.1.2.-
   ATP + Formate + N1-(5-Phospho-D-ribosyl)glycinamide => ADP + N2-Formyl-N1-(5-phospho-D-ribosyl)glycinamide + H+ + Phosphate  (cytosol)
   Genes: purT

16. Dihydroorotic acid (menaquinone-8)
   (S)-Dihydroorotate + Menaquinone 8 => Menaquinol 8 + Orotate  (cytosol)
   Genes: pyrD

17. Orotidine-5'-phosphate decarboxylase, EC 4.1.1.23
   H+ + Orotidine 5'-phosphate => CO2 + UMP  (cytosol)
   Genes: pyrF

18. Phosphoribosylaminoimidazolesuccinocarboxamide synthase, EC 6.3.2.6
   5-amino-1-(5-phospho-D-ribosyl)imidazole-4-carboxylate + L-Aspartate + ATP => (S)-2-[5-Amino-1-(5-phospho-D-ribosyl)imidazole-4-carboxamido]succinate + ADP + H+ + Phosphate  (cytosol)
   Genes: purC

19. Adenylosuccinate lyase, EC 4.3.2.2
   (S)-2-[5-Amino-1-(5-phospho-D-ribosyl)imidazole-4-carboxamido]succinate <=> 5-Amino-1-(5-Phospho-D-ribosyl)imidazole-4-carboxamide + Fumarate  (cytosol)
   Genes: purB

20. Adenylsuccinate lyase, EC 4.3.2.2
   N6-(1,2-Dicarboxyethyl)-AMP <=> AMP + Fumarate  (cytosol)
   Genes: purB

21. Fumarate dependent DHORD, EC 1.3.98.1
   (S)-Dihydroorotate + Fumarate => Orotate + Succinate  (cytosol)

22. Phosphoribosylaminoimidazolesuccinocarboxamide synthase, EC 6.3.2.6
   5-amino-1-(5-phospho-D-ribosyl)imidazole-4-carboxylate + L-Aspartate + ATP <=> (S)-2-[5-Amino-1-(5-phospho-D-ribosyl)imidazole-4-carboxamido]succinate + ADP + H+ + Phosphate  (cytosol)
   Genes: hyfH

23. Adenylosuccinate synthase, EC 6.3.4.4
   L-Aspartate + GTP + IMP => N6-(1,2-Dicarboxyethyl)-AMP + GDP + 2 H+ + Phosphate  (cytosol)
   Genes: purA

24. GMP reductase, EC 1.7.1.7
   GMP + 2 H+ + NADPH => IMP + NADP+ + Ammonium  (cytosol)
   Genes: guaC

25. IMP dehydrogenase, EC 1.1.1.205
   H2O + IMP + NAD+ => H+ + NADH + Xanthosine 5'-phosphate  (cytosol)
   Genes: guaB

26. GMP synthase, EC 6.3.5.2
   ATP + L-Glutamine + H2O + Xanthosine 5'-phosphate => AMP + L-Glutamate + GMP + 2 H+ + Diphosphate  (cytosol)
   Genes: guaA

Subsystem: Purine and Pyrimidine Biosynthesis